Relations of Homo sapiens PRKAA2 in INOH, through Pathway Commons
The pairs below are inferred automatically from reactions and complexes. Any citations are for those, not for the pair itself. Where INOH names a whole class, such as kinases, every member is listed, tested or not.

PRKAA2 changes the state of AKT1 [PMID 13678960, 15996891, 16303314]; AKT2 [PMID 13678960, 15996891, 16303314]; AKT3 [PMID 13678960, 15996891, 16303314].
PRKAA2 controls phosphorylation of AKT1 [PMID 15996891, 16303314]; AKT2 [PMID 15996891, 16303314]; AKT3 [PMID 15996891, 16303314]; TSC2 [PMID 14651849, 15780592, 17097148, 17277771, 17386266, 18466115 and 1 more].